F5 (MGI:MGI:88382)
GO-CAM causal activity model. Organism: Mus musculus.

Annotated activities:
- F5 acts causally upstream of or within blood coagulation [PMID 12816857]
- F5 acts causally upstream of or within blood circulation [PMID 8900278]
Other statements:
- F5 (located in extracellular region (part of plasma)) [PMID 10669158]
- F5 (located in extracellular region) [PMID 12816857]
- F5 (located in platelet alpha granule) [PMID 12816857]